Organism: Pseudomonas aeruginosa PAO1
Source: Abasy Atlas

Activated targets (10):
- oprN (PA2495), Multidrug efflux outer membrane protein OprN: strong evidence
- oprM (PA0427), multidrug ABC transporter: strong evidence
- PA1875, hypothetical protein: strong evidence
- PA1874, hypothetical protein: strong evidence
- PA1877, secretion protein: strong evidence
- PA1876, ABC transporter ATP-binding protein/permease: strong evidence
- mexF (PA2494), resistance-nodulation-cell division (RND) multidrug efflux transporter MexF: strong evidence
- mexE (PA2493), resistance-nodulation-cell division (RND) multidrug efflux membrane fusion protein MexE: strong evidence
- mexB (PA0426), resistance-nodulation-cell division (RND) multidrug efflux transporter MexB: strong evidence
- mexA (PA0425), resistance-nodulation-cell division (RND) multidrug efflux membrane fusion protein MexA: strong evidence

Repressed targets (3):
- phoQ (PA1180), two-component sensor PhoQ: strong evidence
- phoP (PA1179), two-component response regulator PhoP: strong evidence
- oprH (PA1178), PhoP/Q and low Mg2+ inducible outer membrane protein H1: strong evidence

Regulon: PA4878 regulon
Regulator gene: transcriptional regulator
